Curated chemical-gene interactions, Comparative Toxicogenomics Database
Organism: organism not stated

Interactions in context:
- the compound promotes the reaction [GHRH protein results in increased secretion of GH1 protein] (PMID 8923850)

Compound: acipimox (MeSH C027696)
